Caption: A schematic representation of interactions between PPAR gamma and the canonical Wnt/beta-catenin pathway in type 2 diabetes and colon cancer. Green arrow: activation; red arrow: inhibition; abbreviations are as follows: acetyl-CoA (A-CoA); glucokinase (GK); glucose transporter (GLUT); intracellular lactate (IC lactate); extracellular lactate (EC lactate); lactate dehydrogenase-A (LDH-A); monocarboxylate lactate transporter-1 (MCT-1); pyruvate dehydrogenase (PDH); pyruvate dehydrogenase kinase (PDK); peroxisome proliferator-activated receptor gamma (PPAR gamma).
Paper: Interactions between PPAR Gamma and the Canonical Wnt/Beta-Catenin Pathway in Type 2 Diabetes and Colon Cancer. Yves Lecarpentier, et al. PPAR Res. 2017;2017:5879090. PMC5337359, F2
Pathway figure: Interactions between PPAR gamma and the canonical Wnt/beta-catenin pathway in type 2 diabetes and colon cancer
